Pathway: glycine biosynthesis
Organism: Chlamydia muridarum (strain MoPn / Nigg)

Class: Amino-acid biosynthesis

Sub-pathway: glycine from L-serine
Step 1 of 1: Serine hydroxymethyltransferase, gene glyA (TC_0716), UniProt Q9PJW0, EC 2.1.2.1
  (6R)-5,10-methylene-5,6,7,8-tetrahydrofolate + glycine + H2O = (6S)-5,6,7,8-tetrahydrofolate + L-serine [RHEA:15481]
  Cofactors: pyridoxal 5'-phosphate
  Location: Cytoplasm
  Evidence for the pathway: by sequence model
